EC 1.4.3.B1: gamma-glutamylputrescine oxidase (BRENDA)
Synonyms: gamma-Glu-putrescine oxidase, gamma-glutamylputrescine oxidoreductase, OrdL, puuB
BRENDA pathways: polyamine pathway
KEGG pathways: Arginine and proline metabolism
MetaCyc pathways: putrescine degradation II